SAR7334
Mus musculus, Comparative Toxicogenomics Database, MeSH C000607554

Interactions in context:
- SAR7334 inhibits the reaction [conocarpan results in increased activity of TRPC6 protein] (PMID 31054997)

Effects on cell and tissue processes:
- SAR7334 inhibits the reaction [[conocarpan results in increased activity of TRPC6 protein] which results in increased channel activity], in HEK293 Cells (PMID 31054997)
